A KEGG ortholog group

## Functional classification
KEGG Orthology (KO) > Brite Hierarchies > Protein families: genetic information processing > Ubiquitin system
Ubiquitin system > Ubiquitin ligases (E3) > UBL E3 ligases

This ortholog is DCN1-like protein 1/2.
KEGG ortholog K17822
Symbol: DCUN1D1_2

## Genes in model organisms
Homo sapiens (human): DCUN1D1, DCUN1D2
Mus musculus (house mouse): Dcun1d2, Dcun1d1
Drosophila melanogaster (fruit fly): SCCRO
Caenorhabditis elegans (nematode): dcn-1
Saccharomyces cerevisiae (budding yeast): DCN1
Arabidopsis thaliana (thale cress): AT3G12760, AAR3
Rattus norvegicus (rat): Dcun1d1, Dcun1d2
Danio rerio (zebrafish): dcun1d2a, dcun1d1, dcun1d2b
Schizosaccharomyces pombe (fission yeast): dcn1
Oryza sativa japonica (Japanese rice): 4340586, 4343995

## Cross-references
GO: 0031624 0097602

## References
Kim AY et al. SCCRO (DCUN1D1) is an essential component of the E3 complex for neddylation. J Biol Chem 283:33211-20 (2008) doi:10.1074/jbc.M804440200
Monda JK et al. Structural conservation of distinctive N-terminal acetylation-dependent interactions across a family of mammalian NEDD8 ligation enzymes. Structure 21:42-53 (2013) doi:10.1016/j.str.2012.10.013
